glutathione synthase
KEGG ortholog K01920
Symbol: gshB
EC: 6.3.2.3

Reactions catalysed
- ATP + gamma-L-Glutamyl-L-cysteine + Glycine <=> ADP + Orthophosphate + Glutathione (R00497)
- ATP + gamma-L-Glutamyl-L-2-aminobutyrate + Glycine <=> ADP + Orthophosphate + Ophthalmate (R10994)

Pathways
- Glutathione metabolism (map00480)
- Metabolic pathways (map01100)
- Biosynthesis of cofactors (map01240)

Modules
- Glutathione biosynthesis, glutamate => glutathione (M00118)

Functional classification
- Enzymes > 6. Ligases > 6.3  Forming carbon-nitrogen bonds > 6.3.2  Acid-D-amino-acid ligases (peptide synthases) > 6.3.2.3  glutathione synthase

Genes in model organisms
- Homo sapiens (human): GSS
- Escherichia coli K-12 MG1655: gshB
- Pseudomonas aeruginosa PAO1: gshB
- Synechocystis sp. PCC 6803: gshB

Cross-references
- COG: COG0189
- GO: 0004363

References
- Tanaka T et al. Mutational and proteolytic studies on a flexible loop in glutathione synthetase from Escherichia coli B: the loop and arginine 233 are critical for the catalytic reaction. Biochemistry 31:2259-65 (1992) PMID:1540581
